MNXR182214: 4-hydroxybutyryl-CoA reductase

Reaction: H(+) + 4-hydroxybutanoyl-CoA + NADPH = 4-hydroxybutyraldehyde + NADP(+) + CoA
Mass and charge balanced.
Compounds:
- H(+) (MNXM1; mnx:PROTON), H, charge 1, SMILES [H+]
- 4-hydroxybutanoyl-CoA (MNXM2334; chebi:58574), C25H38N7O18P3S, charge -4, SMILES CC(C)(COP(=O)([O-])OP(=O)([O-])OC[C@H]1O[C@@H](N2C=NC3=C2N=CN=C3N)[C@H](O)[C@@H]1OP(=O)([O-])[O-])[C@@H](O)C(=O)NCCC(=O)NCCSC(=O)CCCO
- NADPH (MNXM738702; chebi:57783), C21H26N7O17P3, charge -4, SMILES NC(=O)C1=CN([C@@H]2O[C@H](COP(=O)([O-])OP(=O)([O-])OC[C@H]3O[C@@H](N4C=NC5=C4N=CN=C5N)[C@H](OP(=O)([O-])[O-])[C@@H]3O)[C@@H](O)[C@H]2O)C=CC1
- 4-hydroxybutyraldehyde (MNXM37518; metacycM:CPD-13555), C4H8O2, charge 0, SMILES O=CCCCO
- NADP(+) (MNXM5; chebi:58349), C21H25N7O17P3, charge -3, SMILES NC(=O)C1=CC=C[N+]([C@@H]2O[C@H](COP(=O)([O-])OP(=O)([O-])OC[C@H]3O[C@@H](N4C=NC5=C4N=CN=C5N)[C@H](OP(=O)([O-])[O-])[C@@H]3O)[C@@H](O)[C@H]2O)=C1
- CoA (MNXM727276; chebi:57287), C21H32N7O16P3S, charge -4, SMILES CC(C)(COP(=O)([O-])OP(=O)([O-])OC[C@H]1O[C@@H](N2C=NC3=C2N=CN=C3N)[C@H](O)[C@@H]1OP(=O)([O-])[O-])[C@@H](O)C(=O)NCCC(=O)NCCS

The same reaction in each source database:
- ModelSEED rxn37164 (4-hydroxybutyryl-CoA reductase; RXN-12594.c.metaexp.NADP_NADPH): NADPH + H+ + 4-Hydroxybutyryl-CoA = NADP + CoA + 4-hydroxybutanal
